Transcription activation by CLK:CYC and repression by VRI

Organism: Drosophila melanogaster
Source: Reactome R-DME-432560

Spatzle (SPZ) dimer binding leads to Toll (TL) receptor homodimerisation and activation.
Evidence (PubMed): 16139204

Parent pathway: Circadian Clock pathway

Steps in order:

Step 1. CLK and CYC bind to form a heterodimer
CLK + CYC → CLK:CYC
Takes place in: nucleoplasm
The basic-helix-loop-helix PAS (PER-ARNT-SIM) domain transcription factors, Clock (CLK) and Cycle (CYC) bind and form a heterodimer.
Where:
  CLK:CYC = complex of CLK, CYC
Evidence (PubMed): 10684876
Follows, from another pathway: Cytosolic PER is degraded by the 26S proteasome (in Degradation of PER); CLK is degraded by the 26S proteasome (in Circadian Clock pathway)
Leads to: step 2
Leads on, in another pathway, to: CLK:CYC heterodimer binds to cwo gene and activates transcription (in Transcription regulation of cwo gene)

Step 2. CLK:CYC heterodimer binds to per, tim, vri, and Pdp1 genes
CLK:CYC + DNA → DNA:CLK:CYC
Takes place in: nucleoplasm
At midday, the Clock (CLK):Cycle (CYC) heteodimer binds the E-box regulatory elements of the target genes, per, tim, vri, and Pdp1. Transcription of these genes is now activated.
Where:
  DNA:CLK:CYC = complex of CLK:CYC, DNA
Evidence (PubMed): 12546820, 10612401, 16543224, 12581523
Leads to: step 3

Step 3. VRI replaces PDP1 as binder to Clk and cry genes
DNA:PDP1 + VRI → PDP1 + DNA:VRI
Takes place in: nucleoplasm
Levels of Vrille (VRI) protein rise in parallel with the rise in vri mRNA transcription. As VRI accumulates in the nucleus between midday and dusk, it binds to the VRI/PAR domain protein-1 (PDP1) binding sites (V/P boxes) to repress transcription of its target genes, Clk and cry. As VRI levels rise, the superior VRI/PDP1 ratio means it competitively replaces PDP1 as the main binder to Clk and cry genes.
Where:
  DNA:PDP1 = complex of PDP1, DNA
  DNA:VRI = complex of DNA, VRI
Evidence (PubMed): 12546820, 12581523
Leads on, in another pathway, to: PER binds to DCO (in Phosphorylation of PER and TIM); CRY is phosphorylated by SGG (in Phosphorylation of PER and TIM)

Members (4): Clk, Pdp1, cyc, vri